Curated chemical-gene interactions, Comparative Toxicogenomics Database
Organism: Spodoptera litura

The compound results in increased expression of mRNA:
- GSTE1 (PMID 29749087)

Effects on cell and tissue processes:
- the compound results in increased positive regulation of peroxidase activity, in Ovary, Cell Line (PMID 29749087)

Compound: decamethrin (MeSH C017180)
